A mathematical model (cellular organisms)

Compartments: cell (size 1) GO:0005623

Species
- EGF: initial 1.0002e+07; UniProt P07522 Egf
- NGF: initial 456000; UniProt P25427 Ngf
- freeEGFReceptor: initial 80000; UniProt Q9QX70
- boundEGFReceptor: initial 0; UniProt Q9QX70; UniProt P07522 Egf
- freeNGFReceptor: initial 10000; UniProt P35739 Ntrk1
- boundNGFReceptor: initial 0; UniProt P35739 Ntrk1; UniProt P25427 Ngf
- SosInactive: initial 120000; Ensembl ENSRNOP00000009359; UniProt Q9Z1I1
- SosActive: initial 0; Ensembl ENSRNOP00000009359; UniProt Q9Z1I1
- P90RskInactive: initial 120000; UniProt Q9Z1I2; UniProt Q63531 Rps6ka1
- P90RskActive: initial 0; UniProt Q9Z1I2; UniProt Q63531 Rps6ka1
- RasInactive: initial 120000; InterPro IPR003577
- RasActive: initial 0; InterPro IPR003577
- RasGapActive: initial 120000; fixed; UniProt P50904 Rasa1
- Raf1Inactive: initial 120000; UniProt P11345 Raf1
- Raf1Active: initial 0; UniProt P11345 Raf1
- BRafInactive: initial 120000; UniProt Q99MC6
- BRafActive: initial 0; UniProt Q99MC6
- MekInactive: initial 600000; UniProt Q01986 Map2k1; UniProt P36506 Map2k2
- MekActive: initial 0; UniProt Q01986 Map2k1; UniProt P36506 Map2k2
- ErkInactive: initial 600000; UniProt P21708 Mapk3; UniProt P63086 Mapk1
- ErkActive: initial 0; UniProt P21708 Mapk3; UniProt P63086 Mapk1
- PI3KInactive: initial 120000; InterPro IPR015433; GO:0005942
- PI3KActive: initial 0; InterPro IPR015433; GO:0005942
- AktInactive: initial 120000; UniProt P47196 Akt1; UniProt P47197 Akt2; UniProt Q63484 Akt3
- AktActive: initial 0; UniProt P47196 Akt1; UniProt P47197 Akt2; UniProt Q63484 Akt3
- C3GInactive: initial 120000; UniProt Q9QYV3
- C3GActive: initial 0; UniProt Q9QYV3
- Rap1Inactive: initial 120000; UniProt P10113 RAP1A; UniProt Q62636 Rap1b
- Rap1Active: initial 0; UniProt P10113 RAP1A; UniProt Q62636 Rap1b
- RapGapActive: initial 120000; fixed; UniProt P47736 RAP1GAP
- PP2AActive: initial 120000; fixed; GO:0000159
- Raf1PPtase: initial 120000; fixed

Reactions
1. EGF binding: EGF + freeEGFReceptor => boundEGFReceptor
   rate = cell * krbEGF * EGF * freeEGFReceptor
   GO:0048408, GO:0045741
2. EFG unbinding: boundEGFReceptor => EGF + freeEGFReceptor
   rate = cell * kruEGF * boundEGFReceptor
   GO:0007175
3. NGF binding: NGF + freeNGFReceptor => boundNGFReceptor
   rate = krbNGF * NGF * freeNGFReceptor * cell
   GO:0051396, GO:0048406
4. NGF unbinding: boundNGFReceptor => NGF + freeNGFReceptor
   rate = kruNGF * boundNGFReceptor * cell
   GO:0051395
5. SOS activation by EGF: SosInactive <=> SosActive
   modifier: boundEGFReceptor (raises the rate)
   rate = cell * kEGF * boundEGFReceptor * SosInactive / (SosInactive + KmEGF)
   EC 2.7.1.37, GO:0004716
6. SOS activation by NGF: SosInactive <=> SosActive
   modifier: boundNGFReceptor (raises the rate)
   rate = cell * kNGF * boundNGFReceptor * SosInactive / (SosInactive + KmNGF)
   EC 2.7.1.37, GO:0004716
7. SOS deactivation: SosActive <=> SosInactive
   modifier: P90RskActive (raises the rate)
   rate = cell * kdSos * P90RskActive * SosActive / (SosActive + KmdSos)
   EC 2.7.1.37
8. Ras activation: RasInactive <=> RasActive
   modifier: SosActive (raises the rate)
   rate = cell * kSos * SosActive * RasInactive / (RasInactive + KmSos)
   GO:0046579
9. Ras deactivation: RasActive <=> RasInactive
   modifier: RasGapActive (raises the rate)
   rate = cell * kRasGap * RasGapActive * RasActive / (RasActive + KmRasGap)
   GO:0046580
10. Raf1 activation by Ras: Raf1Inactive <=> Raf1Active
   modifier: RasActive (raises the rate)
   rate = cell * kRasToRaf1 * RasActive * Raf1Inactive / (Raf1Inactive + KmRasToRaf1)
   EC 2.7.1.37, GO:0008349, GO:0000185
11. Mek activation by Raf1: MekInactive <=> MekActive
   modifier: Raf1Active (raises the rate)
   rate = cell * kpRaf1 * Raf1Active * MekInactive / (MekInactive + KmpRaf1)
   EC 2.7.1.37, GO:0004709, GO:0000186
12. Mek activation by B-Raf: MekInactive <=> MekActive
   modifier: BRafActive (raises the rate)
   rate = cell * kpBRaf * BRafActive * MekInactive / (MekInactive + KmpBRaf)
   EC 2.7.1.37, GO:0004709, GO:0000186
13. Erk activation: ErkInactive <=> ErkActive
   modifier: MekActive (raises the rate)
   rate = cell * kpMekCytoplasmic * MekActive * ErkInactive / (ErkInactive + KmpMekCytoplasmic)
   EC 2.7.1.37, GO:0000187, GO:0004708
14. Mek deactivation: MekActive <=> MekInactive
   modifier: PP2AActive (raises the rate)
   rate = cell * kdMek * PP2AActive * MekActive / (MekActive + KmdMek)
   EC 3.1.3.16
15. Erk deactivation: ErkActive <=> ErkInactive
   modifier: PP2AActive (raises the rate)
   rate = cell * kdErk * PP2AActive * ErkActive / (ErkActive + KmdErk)
   EC 3.1.3.16, GO:0000188
16. Raf1 deactivation by PPase: Raf1Active <=> Raf1Inactive
   modifier: Raf1PPtase (raises the rate)
   rate = cell * kdRaf1 * Raf1PPtase * Raf1Active / (Raf1Active + KmdRaf1)
   EC 3.1.3.16
17. P90Rsk activation: P90RskInactive <=> P90RskActive
   modifier: ErkActive (raises the rate)
   rate = cell * kpP90Rsk * ErkActive * P90RskInactive / (P90RskInactive + KmpP90Rsk)
   EC 2.7.1.37, GO:0004707
18. PI3K activation by EGFR: PI3KInactive <=> PI3KActive
   modifier: boundEGFReceptor (raises the rate)
   rate = cell * kPI3K * boundEGFReceptor * PI3KInactive / (PI3KInactive + KmPI3K)
   EC 2.7.1.37
19. PI3K activation by Ras: PI3KInactive <=> PI3KActive
   modifier: RasActive (raises the rate)
   rate = cell * kPI3KRas * RasActive * PI3KInactive / (PI3KInactive + KmPI3KRas)
   EC 2.7.1.37, GO:0008349
20. Akt activation: AktInactive <=> AktActive
   modifier: PI3KActive (raises the rate)
   rate = cell * kAkt * PI3KActive * AktInactive / (AktInactive + KmAkt)
   GO:0045860
21. Raf1 deactivation by Akt: Raf1Active <=> Raf1Inactive
   modifier: AktActive (raises the rate)
   rate = cell * kdRaf1ByAkt * AktActive * Raf1Active / (Raf1Active + KmRaf1ByAkt)
   EC 2.7.1.37
22. C3G activation: C3GInactive <=> C3GActive
   modifier: boundNGFReceptor (raises the rate)
   rate = cell * kC3GNGF * boundNGFReceptor * C3GInactive / (C3GInactive + KmC3GNGF)
   EC 2.7.1.37, GO:0004716
23. Rap1 activation: Rap1Inactive <=> Rap1Active
   modifier: C3GActive (raises the rate)
   rate = cell * kC3G * C3GActive * Rap1Inactive / (Rap1Inactive + KmC3G)
   GO:0046582
24. Rap1 deactivation: Rap1Active <=> Rap1Inactive
   modifier: RapGapActive (raises the rate)
   rate = cell * kRapGap * RapGapActive * Rap1Active / (Rap1Active + KmRapGap)
25. BRaf activation by Rap1: BRafInactive <=> BRafActive
   modifier: Rap1Active (raises the rate)
   rate = cell * kRap1ToBRaf * Rap1Active * BRafInactive / (BRafInactive + KmRap1ToBRaf)
   EC 2.7.1.37, GO:0000185
26. BRaf deactivation by PPase: BRafActive <=> BRafInactive
   modifier: Raf1PPtase (raises the rate)
   rate = cell * kdBRaf * Raf1PPtase * BRafActive / (BRafActive + KmdBRaf)
   EC 3.1.3.16

Parameters
krbEGF = 2.18503e-05; kruEGF = 0.0121008; krbNGF = 1.38209e-07; kruNGF = 0.00723811; kEGF = 694.731; KmEGF = 6.08607e+06; kNGF = 389.428; KmNGF = 2112.66; kdSos = 1611.97; KmdSos = 896896; kSos = 32.344; KmSos = 35954.3
kRasGap = 1509.36; KmRasGap = 1.43241e+06; kRasToRaf1 = 0.884096; KmRasToRaf1 = 62464.6; kpRaf1 = 185.759; KmpRaf1 = 4.76835e+06; kpBRaf = 125.089; KmpBRaf = 157948; kdMek = 2.83243; KmdMek = 518753; kpMekCytoplasmic = 9.85367; KmpMekCytoplasmic = 1.00734e+06
kdErk = 8.8912; KmdErk = 3.49649e+06; kpP90Rsk = 0.0213697; KmpP90Rsk = 763523; kPI3K = 10.6737; KmPI3K = 184912; kPI3KRas = 0.0771067; KmPI3KRas = 272056; kAkt = 0.0566279; KmAkt = 653951; kdRaf1ByAkt = 15.1212; KmRaf1ByAkt = 119355
kC3GNGF = 146.912; KmC3GNGF = 12876.2; kC3G = 1.40145; KmC3G = 10965.6; kRapGap = 27.265; KmRapGap = 295990; kRap1ToBRaf = 2.20995; KmRap1ToBRaf = 1.02546e+06; kdRaf1 = 0.126329; KmdRaf1 = 1061.71; kdBRaf = 441.287; KmdBRaf = 1.08795e+07

This is Brown2004 - NGF and EGF signaling (BioModels BIOMD0000000033).

Organism: cellular organisms
Publication: PMID 16204838
Annotated as: GO:0070371, GO:0048011, GO:0007173

Brown2004 - NGF and EGF signaling
This model is described in the article:
The statistical mechanics of complex signaling networks: nerve growth factor signaling.
Brown KS, Hill CC, Calero GA, Myers CR, Lee KH, Sethna JP, Cerione RA.
Phys Biol 2004 Dec; 1(3-4): 184-195
Abstract:
The inherent complexity of cellular signaling networks and their importance to a wide range of cellular functions necessitates the development of modeling methods that can be applied toward making predictions and highlighting the appropriate experiments to test our understanding of how these systems are designed and function. We use methods of statistical mechanics to extract useful predictions for complex cellular signaling networks. A key difficulty with signaling models is that, while significant effort is being made to experimentally measure the rate constants for individual steps in these networks, many of the parameters required to describe their behavior remain unknown or at best represent estimates. To establish the usefulness of our approach, we have applied our methods toward modeling the nerve growth factor (NGF)-induced differentiation of neuronal cells. In particular, we study the actions of NGF and mitogenic epidermal growth factor (EGF) in rat pheochromocytoma (PC12) cells. Through a network of intermediate signaling proteins, each of these growth factors stimulates extracellular regulated kinase (Erk) phosphorylation with distinct dynamical profiles. Using our modeling approach, we are able to predict the influence of specific signaling modules in determining the integrated cellular response to the two growth factors. Our methods also raise some interesting insights into the design and possible evolution of cellular systems, highlighting an inherent property of these systems that we call 'sloppiness.'
The figures in the paper show results from computations performed over an ensemble of all parameter sets that fit the available data. This file contains only the best fit parameters. The full ensemble of parameters is available at http://www.lassp.cornell.edu/sethna/GeneDynamics/PC12DataFiles/ (Also, the best-fit parameter set produces a curve for DN Rap1 that is less "peakish" than the ensemble average.)
The conversion factors for EGF and NGF concentrations account for their molecular weights and the density of cells in the culture dish. These concentrations are saturating, so the exact values are not critical.
Because the Erk data fit to measure only fold changes in activity, there is no absolute scale for the y-axes. Thus the curves from this file have different magnitudes than those published.
To reproduce the figures from the paper:
2a) For EGF stimulation, set the initial concentration of EGF to 100 ng/ml * 100020 (molecule/cell)/(ng/ml) = 10002000.
For NGF stimulation, set the initial concentration of NGF to 50 ng/ml * 4560 (molecule/cell)/(ng/ml) = 456000
5a) To simulate LY294002 addition, set kPI3KRas and kPI3K to 0.
5b) To simulate a dominant negative Rap1, set kRap1ToBRaf to 0.
To simulate a dominant negative Ras, set kRasToRaf1 and kPI3KRas to 0.
Almost all the data fit with this model by the authors are from Western blots. Given the uncertainties in antibody effectiveness and other factors, one can't a priori derive a conversion between the arbitrary units for a given set of data and molecules per cell. So the authors used an adjustable "scale factor" that converts between molecules per cell and Western blot units.
For the EGF stimulation data in figure 2a) the scale factor conversion is 1.414e-05 (U/mg)/(molecule/cell). For the NGF stimulation data in figure 2a) it is 7.135e-06 (U/mg)/(molecule/cell).